C4 photosynthetic carbon assimilation cycle, NADP-ME type (MetaCyc pathway)

6 reactions in ModelSEED biochemistry, ordered through shared intermediates.

1. H+ + H2CO3 <=> H2O + CO2
  carbonate hydro-lyase (carbon-dioxide-forming), rxn00102; EC 4.2.1.1; dG'0 0.8 +/- 0.0 kcal/mol (Group contribution)
2. NADP + L-Malate <=> NADPH + CO2 + Pyruvate
  (S)-Malate:NADP+ oxidoreductase(oxaloacetate-decarboxylating), rxn00161; EC 1.1.1.40
3. ATP + Phosphate + Pyruvate <=> PPi + AMP + Phosphoenolpyruvate + H+
  ATP:pyruvate,phosphate phosphotransferase, rxn00151; EC 2.7.9.1; dG'0 3.9 +/- 1.5 kcal/mol (openTECR)
4. Phosphoenolpyruvate + H2CO3 => Phosphate + Oxaloacetate
  phosphate:oxaloacetate carboxy-lyase (phosphorylating), rxn20508; EC 4.1.1.31; dG'0 -8.3 +/- 1.5 kcal/mol (dGPredictor)
5. NADP + L-Malate <=> NADPH + Oxaloacetate + H+
  (S)-malate:NADP+ oxidoreductase, rxn00249; EC 1.1.1.299, 1.1.1.82; dG'0 5.9 +/- 1.5 kcal/mol (dGPredictor)
6. PPi + AMP + H+ => ATP + Phosphate + Pyruvate
  unnamed reaction, rxn42170; EC 2.7.9.1; dG'0 -290.1 +/- 1.5 kcal/mol (dGPredictor)

Classes: ; Generation of Precursor Metabolite and Energy

Contained in: C4 photosynthetic carbon assimilation cycle, PEPCK type

Contains: CO2 fixation into oxaloacetate (anaplerotic)